Organism: Caenorhabditis elegans

Member: E3 ubiquitin-protein ligase listerin, gene Y54E10A.11, UniProt Q65XX2, EC 2.3.2.27
  S-ubiquitinyl-[E2 ubiquitin-conjugating enzyme]-L-cysteine + [acceptor protein]-L-lysine = [E2 ubiquitin-conjugating enzyme]-L-cysteine + N(6)-ubiquitinyl-[acceptor protein]-L-lysine.
  Location: Cytoplasm, cytosol
  Function: E3 ubiquitin-protein ligase. Component of the ribosome quality control complex (RQC), a ribosome-associated complex that mediates ubiquitination and extraction of incompletely synthesized nascent chains for proteasomal degradation. Ubiquitination leads to vcp/p97 recruitment for extraction and degradation of the incomplete translation product.
Member: Anaphase-promoting complex subunit 1, gene apc-1, UniProt O18191
  Function: Probable component of the anaphase promoting complex/cyclosome (APC/C), a cell cycle-regulated E3 ubiquitin ligase that controls progression through mitosis and the G1 phase of the cell cycle (PubMed:11861581). The APC/C complex acts by mediating ubiquitination and subsequent degradation of target proteins (PubMed:11861581). Developmental role in early embryogenesis and the metaphase to anaphase transition in oocyte and spermatocyte meiosis and mitosis in germ cells (PubMed:11134076, PubMed:11861581). Required for embryonic anterior-posterior axis formation (PubMed:11832245). Plays a role in regulating the abundance of glr-1 receptors in postmitotic neurons, which may in turn control animal locomotion (PubMed:15556870). Involved in regulating GABA neurotransmitter release at neuromuscular junctions in GABA motor neurons (PubMed:24321454).
  Evidence for the pathway: curator inference
Member: Anaphase-promoting complex subunit 10, gene apc-10, UniProt H2L2B8
  Function: Probable component of the anaphase promoting complex/cyclosome (APC/C), a cell cycle-regulated E3 ubiquitin ligase that controls progression through mitosis and the G1 phase of the cell cycle. The APC/C complex acts by mediating ubiquitination and subsequent degradation of target proteins.
  Evidence for the pathway: curator inference
Member: Anaphase-promoting complex subunit 11, gene apc-11, UniProt Q20052
  Location: Nucleus
  Function: Probable component of the anaphase promoting complex/cyclosome (APC/C), a cell cycle-regulated E3 ubiquitin ligase that controls progression through mitosis and the G1 phase of the cell cycle (PubMed:11861581). The APC/C complex acts by mediating ubiquitination and subsequent degradation of target proteins (PubMed:11861581). Developmental role in early embryogenesis and the metaphase to anaphase transition in meiosis and mitosis (PubMed:11861581). In vitro, recruits the ubiquitin-conjugating enzyme ubc-2 to exert ubiquitin ligase activity (PubMed:15466891).
  Evidence for the pathway: curator inference
Member: Anaphase-promoting complex subunit 2, gene apc-2, UniProt P34514
  Function: Probable component of the anaphase promoting complex/cyclosome (APC/C), a cell cycle-regulated ubiquitin ligase that controls progression through mitosis and the G1 phase of the cell cycle. The APC/C complex acts by mediating ubiquitination and subsequent degradation of target proteins. Developmental role in early embryogenesis and the metaphase to anaphase transition in meiosis and mitosis.
  Evidence for the pathway: curator inference
Member: E3 ubiquitin-protein ligase arc-1, gene arc-1, UniProt Q09654, EC 2.3.2.27
  S-ubiquitinyl-[E2 ubiquitin-conjugating enzyme]-L-cysteine + [acceptor protein]-L-lysine = [E2 ubiquitin-conjugating enzyme]-L-cysteine + N(6)-ubiquitinyl-[acceptor protein]-L-lysine.
  Function: Acts as an E3 ubiquitin-protein ligase.
Member: BTB and MATH domain-containing protein 15, gene bath-15, UniProt P34324
  Function: Probable substrate-specific adapter of an E3 ubiquitin-protein ligase complex which mediates the ubiquitination and subsequent proteasomal degradation of target proteins.
Member: BTB and MATH domain-containing protein 40, gene bath-40, UniProt Q9NF14
  Function: Probable substrate-specific adapter of an E3 ubiquitin-protein ligase complex which mediates the ubiquitination and subsequent proteasomal degradation of target proteins.
Member: BTB and MATH domain-containing protein 41, gene bath-41, UniProt P41886
  Function: Probable substrate-specific adapter of an E3 ubiquitin-protein ligase complex which mediates the ubiquitination and subsequent proteasomal degradation of target proteins.
Member: BTB and MATH domain-containing protein 42, gene bath-42, UniProt P34371
  Function: Probable substrate-specific adapter of an E3 ubiquitin-protein ligase complex which mediates the ubiquitination and subsequent proteasomal degradation of target proteins.
Member: BRCA1-associated protein homolog 2, gene brap-2, UniProt Q95QN6, EC 2.3.2.27
  S-ubiquitinyl-[E2 ubiquitin-conjugating enzyme]-L-cysteine + [acceptor protein]-L-lysine = [E2 ubiquitin-conjugating enzyme]-L-cysteine + N(6)-ubiquitinyl-[acceptor protein]-L-lysine.
  Location: Cytoplasm
  Function: Acts as a Ras responsive E3 ubiquitin ligase (By similarity). Controls the stress response to increased levels of reactive oxygen species (ROS) by modulating the brc-1-dependent expression of cki-1 (PubMed:20207739, PubMed:28600327). Modulates expression of phase II detoxification genes such as gst-4, gst-7, sdz-8 and ugt-13, in a transcription factor skn-1-dependent manner (PubMed:28600327).
  Evidence for the pathway: by similarity
Member: Breast cancer type 1 susceptibility protein homolog, gene brc-1, UniProt B6VQ60, EC 2.3.2.27
  S-ubiquitinyl-[E2 ubiquitin-conjugating enzyme]-L-cysteine + [acceptor protein]-L-lysine = [E2 ubiquitin-conjugating enzyme]-L-cysteine + N(6)-ubiquitinyl-[acceptor protein]-L-lysine. PMID:16628214
  Regulation: E3 ubiquitin-protein ligase activity of CeBCD complexes occurs at DNA damage sites. Following DNA damage, E3 ubiquitin-protein ligase activity is reduced by caffeine treatment (inhibitor of ATM and ATK kinase activity).
  Location: Nucleus. Chromosome. Cytoplasm
  Evidence for the pathway: experimental (PMID:16628214)
Member: BRCA1-associated RING domain protein 1, gene brd-1, UniProt Q21209, EC 2.3.2.27
  S-ubiquitinyl-[E2 ubiquitin-conjugating enzyme]-L-cysteine + [acceptor protein]-L-lysine = [E2 ubiquitin-conjugating enzyme]-L-cysteine + N(6)-ubiquitinyl-[acceptor protein]-L-lysine. PMID:16628214
  Regulation: E3 ubiquitin-protein ligase activity of CeBCD complexes occurs at DNA damage sites. Following DNA damage, E3 ubiquitin-protein ligase activity is reduced by caffeine treatment (inhibitor of ATM and ATK kinase activity).
  Location: Cytoplasm. Nucleus. Chromosome
  Evidence for the pathway: experimental (PMID:14711411)
Member: Anaphase-promoting complex subunit CDC26, gene cdc-26, UniProt G4RT11
  Location: Nucleus
  Function: Probable component of the anaphase promoting complex/cyclosome (APC/C), a cell cycle-regulated E3 ubiquitin ligase that controls progression through mitosis and the G1 phase of the cell cycle. The APC/C complex acts by mediating ubiquitination and subsequent degradation of target proteins. Developmental role in early embryogenesis and the metaphase to anaphase transition in meiosis and mitosis. Required for embryonic anterior-posterior axis formation.
  Evidence for the pathway: curator inference
Member: Cullin-1, gene cul-1, UniProt Q17389
  Location: Cytoplasm
  Function: Probable core component of multiple cullin-RING-based SCF (SKP1-CUL1-F-box) E3 ubiquitin-protein ligase complexes which mediate the ubiquitination and subsequent proteasomal degradation of target proteins. As a scaffold protein may contribute to catalysis through positioning of the substrate and the ubiquitin-conjugating enzyme. Required for developmentally programmed transitions from the G1 phase of the cell cycle to the G0 phase or the apoptotic pathway.
Member: Cullin-2, gene cul-2, UniProt Q17390
  Location: Cytoplasm. Nucleus
  Function: Core component of multiple cullin-RING-based CBC (Cul2-ElonginB-ElonginC) E3 ubiquitin-protein ligase complexes which mediate the ubiquitination and subsequent proteasomal degradation of target proteins. As a scaffold protein may contribute to catalysis through positioning of the substrate and the ubiquitin-conjugating enzyme. The functional specificity of the CBC complex depends on the variable substrate recognition component (By similarity). May function in ubiquitin-mediated degradation of CKIs to target cki-1 for degradation. CBC(zif-1) may ensure germline precursor cell asymmetry by targeting germline proteins for destruction if expressed in non-germline cells (PubMed:12894212). As part of the CBC(fem-1) complex directs ubiquitination of tra-1 (PubMed:17609115). As part of the CBC(lrr-1) complex, required for the ubiquitination and disassembly of the CMG helicase complex from chromatin at the end of DNA replication (PubMed:28368371). Positive cell-cycle regulator that is required at two distinct points in the cell cycle; the G1-to-S-phase transition and mitosis (PubMed:10587644). Also required for proper cytoskeletal movement and mitotic chromosome condensation (PubMed:10587644).
Member: Cullin-3, gene cul-3, UniProt Q17391
  Location: Cytoplasm. Nucleus
  Function: Probable core component of multiple cullin-RING-based BCB (BTB-CUL3-BTB) E3 ubiquitin-protein ligase complexes which mediate the ubiquitination and subsequent proteasomal degradation of target proteins (PubMed:13679922). Probably acts as a scaffold protein which may contribute to catalysis through positioning of the substrate and the ubiquitin-conjugating enzyme (PubMed:13679922). Required to target mei-3/katanin for degradation at the meiosis to mitosis transition via its neddylation and deneddylation (PubMed:12781129). Functions in ubiquitin-mediated degradation of CKIs to target cki-1 for degradation (PubMed:12781129). Regulates microtubule stability in the early embryo (PubMed:12781129). In body wall muscles, involved in the organization of myosin thick filaments, likely by regulating the degradation of microtubule severing protein mei-1 downstream of unc-89 (PubMed:22621901). Together with spop-1, may promote the ubiquitination and proteasomal degradation of target bromodomain-containing proteins such as bet-1 (PubMed:34593637).
Member: Cullin-4, gene cul-4, UniProt Q17392
  Function: Component of cullin-based E3 ubiquitin-protein ligase complexes which mediate the ubiquitination and subsequent proteasomal degradation of target proteins. The functional specificity of the E3 ubiquitin-protein ligase complex depends on the variable substrate recognition component. In association with ddb-1 directs ubiquitination of cdt-1 during S phase and is required for restraining DNA rereplication. Probably is involved in ubiquitination of cki-1.
Member: Cullin-5, gene cul-5, UniProt Q23639
  Function: Probable core component of cullin-based SCF-like E3 ubiquitin-protein ligase complexes which mediate the ubiquitination and subsequent proteasomal degradation of target proteins. In association with rbx-2 seems to be involved in meiotic cell cycle progression in the germline. Required for phosphorylation of the MAP kinase MPK-1 in the germline.
Member: Peptidyl-prolyl cis-trans isomerase 4, gene cyn-4, UniProt P52012, EC 2.3.2.27, 5.2.1.8
  [protein]-peptidylproline (omega=180) = [protein]-peptidylproline (omega=0) [RHEA:16237]
  S-ubiquitinyl-[E2 ubiquitin-conjugating enzyme]-L-cysteine + [acceptor protein]-L-lysine = [E2 ubiquitin-conjugating enzyme]-L-cysteine + N(6)-ubiquitinyl-[acceptor protein]-L-lysine.
  Location: Nucleus
  Function: May catalyze the cis-trans isomerization of proline imidic peptide bonds in oligopeptides thereby assisting the folding of proteins. May also function as a chaperone, playing a role in intracellular transport of proteins. May also have a protein ubiquitin ligase activity acting as an E3 ubiquitin protein ligase or as a ubiquitin-ubiquitin ligase promoting elongation of ubiquitin chains on proteins. Influences the hermaphrodite switch from spermatogenesis to oogenesis. Required for body wall muscle cell development.
  Evidence for the pathway: by similarity
Member: DDB1- and CUL4-associated factor homolog 1, gene dcaf-1, UniProt Q21106
  Location: Nucleus
  Function: Component of the cul4-rbx1-ddb1-dcaf1 E3 ubiquitin-protein ligase complex, dcaf1 may function as the substrate recognition module within this complex.
Member: DNA damage-binding protein 1, gene ddb-1, UniProt Q21554
  Location: Cytoplasm. Nucleus
  Function: Plays a role in DNA repair. May be a component of an E3 ubiquitin-protein ligase which promotes histone ubiquitination in response to UV irradiation. Histone ubiquitination may be important for subsequent DNA repair (By similarity). Promotes the degradation of the replication licensing factor cdt-1 during S-phase, thereby preventing rereplication of DNA during a single round of cell division.
Member: F-box protein dre-1, gene dre-1, UniProt Q94251
  Location: Nucleus. Cytoplasm
  Function: Substrate recognition component of a SCF (SKP1-CUL1-F-box protein) E3 ubiquitin-protein ligase complex which mediates the ubiquitination and subsequent proteasomal degradation of target proteins including blmp-1 (PubMed:17336909, PubMed:23431138, PubMed:24613396, PubMed:24968003, PubMed:25827072). Promotes ubiquitination of snail family proteins ces-1, scrt-1 and snai-1 (PubMed:25827072). Heterochronic protein which is required for the timing of gonad development and epidermal seam cell differentiation (PubMed:17336909). Regulates tail-spike cell death through inhibition of the apoptosis regulator ced-9 (PubMed:23431138).
  Evidence for the pathway: experimental (PMID:25827072)
Member: Anaphase-promoting complex subunit emb-1, gene emb-1, UniProt Q09410
  Function: Probable component of the anaphase promoting complex/cyclosome (APC/C), a cell cycle-regulated E3 ubiquitin ligase that controls progression through mitosis and the G1 phase of the cell cycle (PubMed:20392738). The APC/C complex acts by mediating ubiquitination and subsequent degradation of target proteins (By similarity). Developmental role in early embryogenesis and the metaphase to anaphase transition in meiosis and mitosis (PubMed:11134076, PubMed:21775471). May be required for germline proliferation (PubMed:21775471). Required for male tail development and hermaphrodite vulva formation (PubMed:21775471).
  Evidence for the pathway: curator inference
Member: Cell division cycle protein 16 homolog, gene emb-27, UniProt G5EG38
  Location: Cell junction. Synapse
  Function: Probable component of the anaphase promoting complex/cyclosome (APC/C), a cell cycle-regulated E3 ubiquitin ligase that controls progression through mitosis and the G1 phase of the cell cycle (By similarity). The APC/C complex acts by mediating ubiquitination and subsequent degradation of target proteins (By similarity). Developmental role in early embryogenesis and the metaphase to anaphase transition in oocyte and spermatocyte meiosis and mitosis in germ cells (PubMed:11134076). Required for embryonic anterior-posterior axis formation (PubMed:11832245). Plays a role in regulating the abundance of glr-1 receptors in postmitotic neurons, which may in turn control animal locomotion (PubMed:15556870). Involved in regulating GABA neurotransmitter release at neuromuscular junctions in GABA motor neurons (PubMed:24321454).
  Evidence for the pathway: curator inference
Member: Abnormal embryogenesis protein 30, gene emb-30, UniProt P34441
  Function: Probable component of the anaphase promoting complex/cyclosome (APC/C), a cell cycle-regulated E3 ubiquitin ligase that controls progression through mitosis and the G1 phase of the cell cycle (By similarity). The APC/C complex acts by mediating ubiquitination and subsequent degradation of target proteins (By similarity). Developmental role in early embryogenesis and the metaphase to anaphase transition in oocyte and spermatocyte meiosis and mitosis in somatic and germ cells (PubMed:10749938, PubMed:11134076, PubMed:12498686, PubMed:17237515). Required for embryonic anterior-posterior axis formation (PubMed:11832245). Negatively regulates ify-1 protein levels during meiosis I (PubMed:12498686). Plays a role in regulating the abundance of glr-1 receptors in postmitotic neurons, which may in turn control animal locomotion (PubMed:15556870). Involved in regulating GABA neurotransmitter release at neuromuscular junctions in GABA motor neurons (PubMed:24321454).
  Evidence for the pathway: curator inference
Member: E3 ubiquitin-protein ligase etc-1, gene etc-1, UniProt O17736, EC 2.3.2.26
  S-ubiquitinyl-[E2 ubiquitin-conjugating enzyme]-L-cysteine + [acceptor protein]-L-lysine = [E2 ubiquitin-conjugating enzyme]-L-cysteine + N(6)-ubiquitinyl-[acceptor protein]-L-lysine. PMID:23578927
  Evidence for the pathway: experimental (PMID:23578927)
Member: Sex-determining protein fem-1, gene fem-1, UniProt P17221
  Location: Cytoplasm
  Function: Substrate-recognition component of the cullin-RING-based CBC(fem-1) (Cul2-ElonginB-ElonginC) E3 ubiquitin-protein ligase complex of the DesCEND (destruction via C-end degrons) pathway, which recognizes a C-degron located at the extreme C terminus of target proteins, leading to their ubiquitination and degradation (By similarity). The C-degron recognized by the DesCEND pathway is usually a motif of less than ten residues and can be present in full-length proteins, truncated proteins or proteolytically cleaved forms (By similarity). Sex-determining protein; essential for the adoption of the male sexual fate in all tissues (PubMed:2317869). The CBC(fem-1) complex mediates the ubiquitination and subsequent proteasomal degradation of tra-1 (PubMed:17609115). Promotes ubiquitination and degradation of cdl-1 (PubMed:28118078). May be involved in turnover of neuronal substrates, thereby impacting synaptic acetylcholine release and neuromuscular transmission (PubMed:36336956).
  Evidence for the pathway: experimental (PMID:17609115, PMID:28118078)
Member: F-box/SPRY domain-containing protein 1, gene fsn-1, UniProt Q18223
  Location: Synapse
  Function: Component of a SCF (SKP1-CUL1-F-box protein) E3 ubiquitin ligase complex which is required for the restriction and/or maturation of synapses in GABAergic neuromuscular junction (NMJ) presynaptic neurons (PubMed:15208641, PubMed:23665919). Promotes NRJ synapse development and synaptic transmission by negatively regulating the daf-2/InsR pathway in muscles (PubMed:23665919). By targeting convertase egl-3 for degradation, negatively modulates insulin-like protein ins-4 and ins-6 processing (PubMed:23665919). May stabilize synapse formation by promoting the down-regulation of scd-2 (PubMed:15208641). Regulates axon termination in PLM and ALM neurons (PubMed:21968191).
Member: Protein gfi-3, gene gfi-3, UniProt Q93903
  Function: Probable component of the anaphase promoting complex/cyclosome (APC/C), a cell cycle-regulated E3 ubiquitin ligase that controls progression through mitosis and the G1 phase of the cell cycle. The APC/C complex acts by mediating ubiquitination and subsequent degradation of target proteins. Required for the metaphase to anaphase transition in meiosis.
  Evidence for the pathway: curator inference
Member: E3 ubiquitin-protein ligase hecd-1, gene hecd-1, UniProt V6CLA2, EC 2.3.2.26
  S-ubiquitinyl-[E2 ubiquitin-conjugating enzyme]-L-cysteine + [acceptor protein]-L-lysine = [E2 ubiquitin-conjugating enzyme]-L-cysteine + N(6)-ubiquitinyl-[acceptor protein]-L-lysine.
  Evidence for the pathway: curator inference (PMID:21673654, PMID:24703696)
Member: E3 ubiquitin-protein ligase hecw-1, gene hecw-1, UniProt Q09291, EC 2.3.2.26
  S-ubiquitinyl-[E2 ubiquitin-conjugating enzyme]-L-cysteine + [acceptor protein]-L-lysine = [E2 ubiquitin-conjugating enzyme]-L-cysteine + N(6)-ubiquitinyl-[acceptor protein]-L-lysine.
  Location: Cytoplasm
  Evidence for the pathway: by similarity
Member: E3 ubiquitin-protein ligase kcmf-1, gene kcmf-1, UniProt P34664, EC 2.3.2.27
  S-ubiquitinyl-[E2 ubiquitin-conjugating enzyme]-L-cysteine + [acceptor protein]-L-lysine = [E2 ubiquitin-conjugating enzyme]-L-cysteine + N(6)-ubiquitinyl-[acceptor protein]-L-lysine.
  Location: Cytoplasm. Late endosome. Lysosome
  Function: E3 ubiquitin-protein ligase which accepts ubiquitin from an E2 ubiquitin-conjugating enzyme and then transfers it to targeted substrates, promoting their degradation by the proteasome (By similarity). Catalytic component of the silencing factor of the integrated stress response (SIFI) complex, a multiprotein complex that turns off the mitochondrial stress response after a specific stress event has been resolved (By similarity).
  Evidence for the pathway: by similarity
Member: Kelch-like protein 8, gene kel-8, UniProt G5ED84
  Location: Synapse
  Function: Substrate-specific adapter of a BCR (BTB-CUL3-RBX1) E3 ubiquitin ligase complex that regulates degradation of glutamate receptors in neurons. The BCR(kel-8) ubiquitin ligase complex mediates ubiquitination and subsequent degradation of rpy-1. Indirectly regulates the protein turnover of glr-1, possibly via ubiquitination and degradation of rpy-1.
Member: E3 ubiquitin-protein ligase makorin, gene lep-2, UniProt Q9N373, EC 2.3.2.27
  S-ubiquitinyl-[E2 ubiquitin-conjugating enzyme]-L-cysteine + [acceptor protein]-L-lysine = [E2 ubiquitin-conjugating enzyme]-L-cysteine + N(6)-ubiquitinyl-[acceptor protein]-L-lysine.
  Location: Cytoplasm
  Function: E3 ubiquitin ligase which catalyzes the covalent attachment of ubiquitin moieties onto substrate proteins (By similarity). Promotes the larval to adult transition by binding to the long non-coding RNA lep-5 to target the heterochronic protein lin-28 for degradation by the proteasome (PubMed:26811380, PubMed:30956008). This association and degradation of lin-28 also controls the timing of the sexual differentiation of individual neurons in males including the AIM, AWA, ADF, ASJ and CEM neurons (PubMed:31264582). Plays a role in governing the developmental timing of male tail tip morphogenesis (PubMed:26811380). Plays a role in two aspects of male mating behavior: response to hermaphrodite contact and vulva location (PubMed:26811380, PubMed:31264582). May play a role in the detection of preferred food sources (PubMed:31264582).
  Evidence for the pathway: curator inference
Member: Ubiquitin-conjugating enzyme E2 2, gene let-70, UniProt P35129, EC 2.3.2.23
  S-ubiquitinyl-[E1 ubiquitin-activating enzyme]-L-cysteine + [E2 ubiquitin-conjugating enzyme]-L-cysteine = [E1 ubiquitin-activating enzyme]-L-cysteine + S-ubiquitinyl-[E2 ubiquitin-conjugating enzyme]-L-cysteine.
  Location: Nucleus. Chromosome. Cytoplasm
  Function: Catalyzes the covalent attachment of ubiquitin to other proteins (By similarity). Mediates the selective degradation of short-lived and abnormal proteins (PubMed:16628214). Plays a role in the DNA damage response (PubMed:16628214). In particular, in response to ionizing radiation, associates with the E3 ubiquitin-protein ligase brc-1-brd-1 heterodimer on chromatin to activate E3-ubiquitin ligase activity of the heterodimer, and thus its DNA damage repair mechanisms (PubMed:16628214). Required, cell autonomously, for death of the linker cell, a male-specific cell which guides the elongation of the gonad; perhaps acting as part of the ubiquitin proteasome system (UPS) and modulated by heat shock transcription factor hsf-1 (PubMed:26952214).
  Evidence for the pathway: by sequence model

Pathway: protein ubiquitination (protein modification) in Caenorhabditis elegans. (part 1 of 2)
